A human disease entry

[Genes]
(ATFB3) KCNQ1 (potassium voltage-gated channel subfamily Q member 1)
(ATFB4) KCNE2 (potassium voltage-gated channel subfamily E regulatory subunit 2)
(ATFB6) NPPA (natriuretic peptide A)
(ATFB7) KCNA5 (potassium voltage-gated channel subfamily A member 5)
(ATFB8) ZFHX3 (zinc finger homeobox 3)
(ATFB9) KCNJ2 (potassium inwardly rectifying channel subfamily J member 2)
(ATFB10) SCN5A (sodium voltage-gated channel alpha subunit 5)
(ATFB11) GJA5 (gap junction protein alpha 5)
(ATFB12) ABCC9 (ATP binding cassette subfamily C member 9)
(ATFB13) SCN1B (sodium voltage-gated channel beta subunit 1)
(ATFB14) SCN2B (sodium voltage-gated channel beta subunit 2)
(ATFB15) NUP155 (nucleoporin 155)
(ATFB16/BRGDA7) SCN3B (sodium voltage-gated channel beta subunit 3)
(ATFB17/LQT10) SCN4B (sodium voltage-gated channel beta subunit 4)
(ATFB18) MYL4 (myosin light chain 4)

[Pathways]
Adrenergic signaling in cardiomyocytes (hsa04261)
Vascular smooth muscle contraction (hsa04270)
Oxytocin signaling pathway (hsa04921)
Cholinergic synapse (hsa04725)
Renin secretion (hsa04924)
Cytoskeleton in muscle cells (hsa04820)

[Networks]
Hormone/cytokine signaling (nt06325)
Cytoskeleton in muscle cells (nt06539)

[Drugs]
Quinidine sulfate
Flecainide acetate
Propranolol hydrochloride
Landiolol hydrochloride
Verapamil hydrochloride

Name of this disease: Atrial fibrillation
KEGG disease H00731
Category: Cardiovascular disease

Atrial fibrillation (AF, ATFB) is the most common cardiac arrhythmia and is regarded generally as a sporadic, acquired disorder. Nevertheless, recent growing evidence points to an important heritable basis for AF. By linkage analysis, several loci have been mapped for monogenetic AF. Some of these loci encode for subunits of potassium channels.

[Classification]
Human diseases in ICD-11 classification > 11 Diseases of the circulatory system > Cardiac arrhythmia > Supraventricular rhythm disturbance > BC81  Supraventricular tachyarrhythmia
Pathway-based classification of diseases > Cellular processes > nt06539  Cytoskeleton in muscle cells
Pathway-based classification of diseases > Endocrine system > nt06325  Hormone/cytokine signaling

[Comment]
ATFB16 and ATFB17 are also known as Brugada syndrome 7 (BRGDA7) [DS:H00728] and Long QT syndrome 10 (LQT10) [DS:H00720], respectively.

[Cross-references]
ICD-11: BC81.3
MeSH: D001281
OMIM: 608583 607554 611493 612201 612240 613055 613980 614022 614049 614050 615377 615378 615770 617280

[References]
Tsai CT et al. Molecular genetics of atrial fibrillation. J Am Coll Cardiol 52:241-50 (2008) doi:10.1016/j.jacc.2008.02.072
Otway R et al. Atrial fibrillation--a new cardiac channelopathy. Heart Lung Circ 16:356-60 (2007) doi:10.1016/j.hlc.2007.07.003
Chen YH et al. KCNQ1 gain-of-function mutation in familial atrial fibrillation. Science 299:251-4 (2003) PMID:12522251 [ATFB3]
Yang Y et al. Identification of a KCNE2 gain-of-function mutation in patients with familial atrial fibrillation. Am J Hum Genet 75:899-905 (2004) PMID:15368194 [ATFB4]
Hodgson-Zingman DM et al. Atrial natriuretic peptide frameshift mutation in familial atrial fibrillation. N Engl J Med 359:158-65 (2008) PMID:18614783 [ATFB6]
Olson TM et al. Kv1.5 channelopathy due to KCNA5 loss-of-function mutation causes human atrial fibrillation. Hum Mol Genet 15:2185-91 (2006) PMID:16772329 [ATFB7]
Jameson HS et al. Loss of the Atrial Fibrillation-Related Gene, Zfhx3, Results in Atrial Dilation and Arrhythmias. Circ Res 133:313-329 (2023) PMID:37449401 [ATFB8]
Xia M et al. A Kir2.1 gain-of-function mutation underlies familial atrial fibrillation. Biochem Biophys Res Commun 332:1012-9 (2005) PMID:15922306 [ATFB9]
Laitinen-Forsblom PJ et al. SCN5A mutation associated with cardiac conduction defect and atrial arrhythmias. J Cardiovasc Electrophysiol 17:480-5 (2006) PMID:16684018 [ATFB10]
Gollob MH et al. Somatic mutations in the connexin 40 gene (GJA5) in atrial fibrillation. N Engl J Med 354:2677-88 (2006) PMID:16790700 [ATFB11]
Olson TM et al. KATP channel mutation confers risk for vein of Marshall adrenergic atrial fibrillation. Nat Clin Pract Cardiovasc Med 4:110-6 (2007) PMID:17245405 [ATFB12]
Watanabe H et al. Mutations in sodium channel beta1- and beta2-subunits associated with atrial fibrillation. Circ Arrhythm Electrophysiol 2:268-75 (2009) PMID:19808477 [ATFB13 ATFB14]
Zhang X et al. Mutation in nuclear pore component NUP155 leads to atrial fibrillation and early sudden cardiac death. Cell 135:1017-27 (2008) PMID:19070573 [ATFB15]
Olesen MS et al. Mutations in sodium channel beta-subunit SCN3B are associated with early-onset lone atrial fibrillation. Cardiovasc Res 89:786-93 (2011) PMID:21051419 [ATFB16]
Li RG et al. Mutations of the SCN4B-encoded sodium channel beta4 subunit in familial atrial fibrillation. Int J Mol Med 32:144-50 (2013) PMID:23604097 [ATFB17]
Orr N et al. A mutation in the atrial-specific myosin light chain gene (MYL4) causes familial atrial fibrillation. Nat Commun 7:11303 (2016) PMID:27066836 [ATFB18]
